HrcA regulon
Streptomyces scabiei 87.22, RegPrecise 3

Biological process: Heat shock response
Effector: Heat shock
Regulator family: HrcA
Regulator locus tag: SCAB_61551
Regulog: HrcA - Streptomycetaceae
Regulator type: Transcription factor
Regulation mode: repressor
Size: 6 genes in 4 operons
Method: comparative genomics reconstruction; positions are relative to the first gene's start codon

Regulated operons:
Operon groL2
  Sites: CTTGCACTCGCAGGGGGCGAGTGCTAA at -189 (score 6.8); TTAGCACTCTGAAGGTGAGAGTGACAA at -153 (score 6.7)
  groL2 (SCAB_50441): Heat shock protein 60 family chaperone GroEL
Operon groS-groL
  Sites: TTAGCAGTCCGCTTGACCGAGTGCTAA at -172 (score 6.1); CTGGCACTCCCCCCTGGAGAGTGCCAA at -125 (score 7.1)
  groS (SCAB_36301): Heat shock protein 60 family co-chaperone GroES
  groL (SCAB_36291): Heat shock protein 60 family chaperone GroEL
Operon hrcA-dnaJ
  Site: TTGGCACTCGCCCGGGGTGAGTGCCAA at -16 (score 7.2)
  hrcA (SCAB_61551): Heat shock response transcriptional regulator HrcA, HrcA family
  dnaJ (SCAB_61561): Chaperone protein DnaJ
Operon COG2331
  Site: TTAGCACTCATCGAGTGAGAGTGCCAG at -38 (score 6.6)
  COG2331 (SCAB_53081): Conserved hypothetical protein
